TMEM200A (Homo sapiens): relations recorded in Comparative Toxicogenomics Database
Gene-to-gene relations here were derived automatically, often by joining two papers through a shared chemical. They need not mean that one gene acts on the other.

TMEM200A has its expression controlled by INS [PMID 28628672]; TGFB1 [PMID 30165855].
TMEM200A is affected by 17beta-estradiol [PMID 20660070, 30165855]; 2-palmitoylglycerol [PMID 37199045]; 3-isobutyl-1-methyl-7H-xanthine [PMID 28628672]; O-methyleugenol [PMID 32234424]; Vincristine [PMID 23649840]; aflatoxin B1 [PMID 21641981, 27153756]; benzo[a]pyrene [PMID 21839799, 22316170, 27901495]; bisphenol A [PMID 28505145, 31601247]; calcitriol [PMID 26485663]; cisplatin [PMID 19561079]; cytarabine [PMID 21198554]; dexamethasone [PMID 28628672]; diallyl disulfide [PMID 36758788]; ethyl methanesulfonate [PMID 23649840]; formaldehyde [PMID 23649840, 27664576, 28937961]; hydroquinone [PMID 31256213]; indometacin [PMID 28628672]; melphalan [PMID 22363485]; methyl methanesulfonate [PMID 23649840]; methylarsonous acid [PMID 24625837]; mono(2-ethylhexyl) phthalate [PMID 36695872]; nickel atom [PMID 25583101]; progesterone [PMID 20660070]; silicon dioxide [PMID 23806026]; urethane [PMID 28818685].
TMEM200A is affected by valproic acid [PMID 23179753, 27188386].